TRNA-queuosine biosynthesis in Brevibacillus brevis (strain 47 / JCM 6285 / NBRC 100599)

Class: tRNA modification

Member: S-adenosylmethionine:tRNA ribosyltransferase-isomerase, gene queA (BBR47_18700), UniProt C0ZAN8, EC 2.4.99.17
  7-aminomethyl-7-carbaguanosine(34) in tRNA + S-adenosyl-L-methionine = epoxyqueuosine(34) in tRNA + adenine + L-methionine + 2 H(+) [RHEA:32155]
  Location: Cytoplasm
  Function: Transfers and isomerizes the ribose moiety from AdoMet to the 7-aminomethyl group of 7-deazaguanine (preQ1-tRNA) to give epoxyqueuosine (oQ-tRNA).
  Evidence for the pathway: by sequence model
